Vmn1r188 (MGI:MGI:2182259)
Organism: Mus musculus
Type: Gene Ontology causal activity model

Annotated activities:
- Vmn1r188 acts causally upstream of or within response to pheromone [sequence similarity: PMID 11802169]
- Vmn1r188 has pheromone binding [sequence similarity: PMID 11802169]
- Vmn1r188 has pheromone receptor activity [sequence similarity: PMID 11802169]
Other statements:
- Vmn1r188 (located in plasma membrane) [sequence similarity: PMID 11802169]